Reaction catalysed:
- N-(carboxymethyl)-D-alanine + NAD(+) + H2O = glycine + pyruvate + NADH + H(+)
Rhea reactions: N-(carboxymethyl)-D-alanine + NAD(+) + H2O = glycine + pyruvate + NADH + H(+) (RHEA:14061)

This is EC 1.5.1.22, strombine dehydrogenase.
Class: Oxidoreductases (EC 1.-.-.-) > Acting on the CH-NH group of donors (EC 1.5.-.-) > With NAD(+) or NADP(+) as acceptor (EC 1.5.1.-)
Comments:
- Catalyzes the reaction of EC 1.5.1.17, more slowly.
- Does not act on L-strombine.
